# DMRT1
Organism: Homo sapiens
Identifier: Q9Y5R6
Protein name: Doublesex- and mab-3-related transcription factor 1

Regulation collected from pathway and interaction resources:
1. EGR1 (Early growth response protein 1) induces transcription of DMRT1 [ExTRI, PAZAR, TRRUST, DoRothEA confidence A; PMID 11870074]
2. SOX5 (Transcription factor SOX-5) represses transcription of DMRT1 [ExTRI, NTNU.Curated; PMID 15981199]
3. SP1 (Transcription factor Sp1) induces transcription of DMRT1 [ExTRI, TRRUST, DoRothEA confidence D; PMID 11870074]
4. SP3 (Transcription factor Sp3) induces transcription of DMRT1 [ExTRI, TRRUST, DoRothEA confidence D; PMID 11870074]
5. Binding partners, no direction known: DMRT1 [DIP, HINT, IntAct; PMID 26005864]

Intercellular roles and location: intracellular